GON4L (Homo sapiens): relations recorded in Comparative Toxicogenomics Database
Pathway Commons computed the links between genes from records about chemicals. Many just mean that two genes share a chemical or a treatment in the cited papers.

GON4L has its state changed by AQP7 [PMID 11972053, 32406909]; AQP9 [PMID 11972053, 19341753, 32406909]; AS3MT [PMID 28537708, 32406909]; CTSL [PMID 23968587, 32406909]; GSTO1 [PMID 16930657, 32406909]; PNP [PMID 12928150, 19248796, 32406909]; SLCO1B1 [PMID 16479312, 32406909].
GON4L is affected by (-)-demecolcine [PMID 23649840]; 1-chloro-2,4-dinitrobenzene; 2-methylcholine [PMID 21179406]; CGP 52608 [PMID 28238834]; FR900359 [PMID 37730182]; Vincristine [PMID 23649840]; acrolein [PMID 32699268, 32845096]; aflatoxin B1 [PMID 27153756]; alpha-pinene [PMID 32699268]; amiodarone [PMID 19774075]; arsenite(3-) [PMID 32406909]; benzo[a]pyrene [PMID 27901495]; benzo[e]pyrene [PMID 30157460]; bisphenol A [PMID 30816183, 34947998, 36232920]; cadmium atom [PMID 35301059]; caffeine [PMID 35688186]; copper(II) sulfate [PMID 19549813]; cyclosporin A [PMID 25562108]; dicrotophos [PMID 28302478]; disodium selenite [PMID 18175754]; doxorubicin [PMID 29803840]; hydrogen peroxide [PMID 21179406]; menadione [PMID 20044591]; methapyrilene [PMID 30157460]; methyl methanesulfonate [PMID 23649840].
GON4L is affected by methylmercury chloride [PMID 28001369]; ozone [PMID 32699268, 32845096]; ribonucleotide; sunitinib [PMID 31533062]; thimerosal [PMID 27188386]; valproic acid [PMID 23179753]; volatile organic compound [PMID 32699268]; vorinostat [PMID 27188386].
GON4L is in a complex with G3BP1; RORA.